iAF1260: Tyrosine, Tryptophan, and Phenylalanine Metabolism
Organism: Escherichia coli str. K-12 substr. MG1655
22 reactions and 24 genes.

reaction | equation | compartment | EC | gene rule | PMID
DDPA: 3-deoxy-D-arabino-heptulosonate 7-phosphate synthetase | D-Erythrose 4-phosphate + H2O + Phosphoenolpyruvate → 2-Dehydro-3-deoxy-D-arabino-heptonate 7-phosphate + Phosphate | cytosol | 2.5.1.54 | aroG or aroF or aroH | -
DHQS: 3-dehydroquinate synthase | 2-Dehydro-3-deoxy-D-arabino-heptonate 7-phosphate → 3-Dehydroquinate + Phosphate | cytosol | 4.2.3.4 | aroB | -
DHQTi: 3-dehydroquinate dehydratase, irreversible | 3-Dehydroquinate → 3-Dehydroshikimate + H2O | cytosol | 4.2.1.10 | aroD | -
SHK3Dr: Shikimate dehydrogenase | 3-Dehydroshikimate + H+ + NADPH ⇌ NADP+ + Shikimate | cytosol | 1.1.1.25, 1.1.1.282 | ydiB or aroE | -
SHKK: Shikimate kinase | ATP + Shikimate → ADP + H+ + Shikimate 5-phosphate | cytosol | 2.7.1.71 | aroL or aroK | -
PSCVT: 3-phosphoshikimate 1-carboxyvinyltransferase | Phosphoenolpyruvate + Shikimate 5-phosphate ⇌ 5-O-(1-Carboxyvinyl)-3-phosphoshikimate + Phosphate | cytosol | 2.5.1.19 | aroA | -
CHORS: Chorismate synthase | 5-O-(1-Carboxyvinyl)-3-phosphoshikimate → Chorismate + Phosphate | cytosol | 4.2.3.5 | aroC | -
ANS: Anthranilate synthase | Chorismate + L-Glutamine → Anthranilate + L-Glutamate + H+ + Pyruvate | cytosol | 4.1.3.27 | trpD and trpE | -
ACANTHAT: Acetyl-CoA:anthranilate acetyltransferase | Acetyl-CoA + Anthranilate → N-Acetylanthranilate + CoA | cytosol | - | nhoA | -
ANPRT: Anthranilate phosphoribosyltransferase | Anthranilate + 5-Phospho-alpha-D-ribose 1-diphosphate → Diphosphate + N-(5-Phospho-D-ribosyl)anthranilate | cytosol | 2.4.2.18 | trpD | -
PRAIi: Phosphoribosylanthranilate isomerase (irreversible) | N-(5-Phospho-D-ribosyl)anthranilate → 1-(2-Carboxyphenylamino)-1-deoxy-D-ribulose 5-phosphate | cytosol | 5.3.1.24 | trpC | -
IGPS: Indole-3-glycerol-phosphate synthase | 1-(2-Carboxyphenylamino)-1-deoxy-D-ribulose 5-phosphate + H+ → C'-(3-Indolyl)-glycerol 3-phosphate + CO2 + H2O | cytosol | 4.1.1.48 | trpC | -
TRPS1: Tryptophan synthase (indoleglycerol phosphate) | C'-(3-Indolyl)-glycerol 3-phosphate + L-Serine → Glyceraldehyde 3-phosphate + H2O + L-Tryptophan | cytosol | 4.2.1.20 | trpA and trpB | -
TRPAS2: Tryptophanase (L-tryptophan) | H2O + L-Tryptophan ⇌ Indole + Ammonium + Pyruvate | cytosol | 4.1.99.1 | tnaA | -
TRPS2: Tryptophan synthase (indole) | Indole + L-Serine → H2O + L-Tryptophan | cytosol | 4.2.1.122, 4.2.1.20 | trpA and trpB | -
TRPS3: Tryptophan synthase (indoleglycerol phosphate) | C'-(3-Indolyl)-glycerol 3-phosphate → Glyceraldehyde 3-phosphate + Indole | cytosol | 4.1.2.8, 4.2.1.20 | trpA and trpB | -
PHETA1: Phenylalanine transaminase | 2-Oxoglutarate + L-Phenylalanine ⇌ L-Glutamate + Phenylpyruvate | cytosol | 2.6.1.57, 2.6.1.5, 2.6.1.9, 2.6.1.1 | ilvE or tyrB or aspC | -
TYRTA: Tyrosine transaminase | 2-Oxoglutarate + L-Tyrosine ⇌ 3-(4-Hydroxyphenyl)pyruvate + L-Glutamate | cytosol | 2.6.1.57, 2.6.1.5, 2.6.1.9, 2.6.1.1 | aspC or tyrB | -
CHORM: Chorismate mutase | Chorismate → Prephenate | cytosol | 5.4.99.5 | tyrA or pheA | -
PPND: Prephenate dehydrogenase | NAD+ + Prephenate → 3-(4-Hydroxyphenyl)pyruvate + CO2 + NADH | cytosol | 1.3.1.12 | tyrA | -
PPNDH: Prephenate dehydratase | H+ + Prephenate → CO2 + H2O + Phenylpyruvate | cytosol | 4.2.1.91, 4.2.1.51 | pheA | -
TYRPpp: Phospho-L-tyrosine phosphatase (periplasmic) | H2O + Phosphotyrosine → Phosphate + L-Tyrosine | periplasm | - | aphA | -